Organism: Geobacter sulfurreducens (strain ATCC 51573 / DSM 12127 / PCA)

Sub-pathway: succinate from succinyl-CoA (ligase route)
Step 1 of 1: Succinate--CoA ligase [ADP-forming] subunit beta, gene sucC (GSU1058), UniProt Q74EA5, EC 6.2.1.5
  succinyl-CoA + ADP + phosphate => succinate + ATP + CoA [RHEA:17661]
  succinyl-CoA + GDP + phosphate => GTP + succinate + CoA [RHEA:22120]
  Cofactors: Mg(2+)
  Function: Succinyl-CoA synthetase functions in the citric acid cycle (TCA), coupling the hydrolysis of succinyl-CoA to the synthesis of either ATP or GTP and thus represents the only step of substrate-level phosphorylation in the TCA. The beta subunit provides nucleotide specificity of the enzyme and binds the substrate succinate, while the binding sites for coenzyme A and phosphate are found in the alpha subunit.
  Evidence for the pathway: by sequence model

Pathway: tricarboxylic acid cycle (carbohydrate metabolism) in Geobacter sulfurreducens (strain ATCC 51573 / DSM 12127 / PCA).
